Organism: Vitis vinifera (Grape)

Member: (-)-alpha-terpineol synthase, UniProt Q6PWU2, EC 4.2.3.111
  (2E)-geranyl diphosphate + H2O = (S)-alpha-terpineol + diphosphate [RHEA:32551] PMID:15184006
  Cofactors: Mg(2+)
Member: (-)-germacrene D synthase, gene VIT_19s0014g04930, UniProt Q6Q3H3, EC 4.2.3.22, 4.2.3.75
  (2E,6E)-farnesyl diphosphate + H2O = (1E,4S,5E,7R)-germacra-1(10),5-dien-11-ol + diphosphate [RHEA:22436] PMID:15464152
  (2E,6E)-farnesyl diphosphate = (-)-germacrene D + diphosphate [RHEA:12016] PMID:15464152
  Cofactors: Mg(2+)
  Location: Cytoplasm
Member: Valencene synthase, gene ValCS, UniProt Q6Q3H2, EC 4.2.3.73, 4.2.3.86
  (2E,6E)-farnesyl diphosphate = (+)-valencene + diphosphate [RHEA:29511] PMID:15464152, PMID:19359488
  (2E,6E)-farnesyl diphosphate = (-)-7-epi-alpha-selinene + diphosphate [RHEA:30383] PMID:15464152, PMID:19359488
  Cofactors: Mg(2+)
  Location: Cytoplasm

Pathway: terpenoid biosynthesis (secondary metabolite biosynthesis) in Vitis vinifera (Grape).
